Regulator: KCTD10
Type: protein
Organism: Homo sapiens
Identifier: Q9H3F6
Protein name: BTB/POZ domain-containing adapter for CUL3-mediated RhoA degradation protein 3

Targets:
- KCTD10 up-regulates the activity of Cullin 3-RBX1-Skp1 (complex) by binding. PMID 30404837
- KCTD10 destabilizes CEP97 by binding. PMID 30404837
- KCTD10 down-regulates the quantity of RHOA by binding. PMID 19782033